methionine gamma-lyase
Rhea reaction RHEA:23800

Enzyme classification: EC 4.4.1.11, methionine gamma-lyase
Equation: L-methionine + H2O = methanethiol + 2-oxobutanoate + NH4(+)
Left side:
- L-methionine [L-methionine zwitterion]: CHEBI:57844; formula C5H11NO2S, charge 0; SMILES CSCC[C@H]([NH3+])C(=O)[O-]
- H2O [water]: CHEBI:15377; formula H2O, charge 0; SMILES O
Right side:
- methanethiol: CHEBI:16007; formula CH4S, charge 0; SMILES CS
- 2-oxobutanoate: CHEBI:16763; formula C4H5O3, charge -1; SMILES CCC(=O)C(=O)[O-]
- NH4(+) [ammonium]: CHEBI:28938; formula H4N, charge 1; SMILES [NH4+]
Reaction SMILES (left to right): CSCC[C@H]([NH3+])C(=O)[O-].[H]O[H]>>CS.CCC(=O)C(=O)[O-].[H][N+]([H])([H])[H]
Status: approved, chemically balanced.
Gene Ontology function: GO:0018826 methionine gamma-lyase activity
Cross-references: MetaCyc METHIONINE-GAMMA-LYASE-RXN; KEGG R00654
Comment: Multi-step reaction: RHEA:24746 + RHEA:39967 + RHEA:39975.

Enzymes curated in Swiss-Prot (10 proteins, 10 organisms):
- Arabidopsis thaliana (Mouse-ear cress): MGL, Methionine gamma-lyase (Q9SGU9; experimental; PMID:17030798, PMID:17169919)
- Brevibacterium aurantiacum: BAUR9175_03070, L-methionine gamma-lyase (A0A2H1K3G9; physiological direction left-to-right; experimental; PMID:30940696, PMID:9726878)
- Fusobacterium nucleatum subsp. polymorphum (Fusobacterium polymorphum): mgl, L-methionine gamma-lyase (Q8L0X4; experimental; PMID:12123816)
- Porphyromonas gingivalis (strain ATCC BAA-308 / W83): mgl, L-methionine gamma-lyase (Q7MX71; experimental; PMID:11083813)
- Pseudomonas putida (Arthrobacter siderocapsulatus): mdeA, L-methionine gamma-lyase (P13254; experimental; PMID:22785484, PMID:6742420)
- Streptomyces avermitilis (strain ATCC 31267 / DSM 46492 / JCM 5070 / NBRC 14893 / NCIMB 12804 / NRRL 8165 / MA-4680): mgl, L-methionine gamma-lyase (Q826W3; experimental; PMID:25817696)
- Treponema denticola (strain ATCC 35405 / DSM 14222 / CIP 103919 / JCM 8153 / KCTC 15104): megL, L-methionine gamma-lyase (Q73KL7; experimental; PMID:15845368)
- Brevibacterium picturae (Brevibacterium sandarakinum): SAMN04489751_4033, L-methionine gamma-lyase (A0A1H1YBL2; physiological direction left-to-right; by similarity)
- Fusobacterium nucleatum subsp. nucleatum (strain ATCC 25586 / DSM 15643 / BCRC 10681 / CIP 101130 / JCM 8532 / KCTC 2640 / LMG 13131 / VPI 4355): FN1419, L-methionine gamma-lyase (Q8RDT4; by similarity)
- Pseudomonas deceptionensis: megL, L-methionine gamma-lyase (A0A0J6G7P5; by similarity)

Literature: PMID:9726878, PMID:17030798, PMID:24463191, PMID:4720797, PMID:17169919, PMID:22785484, PMID:15845368, PMID:12123816, PMID:6742420, PMID:21166645, PMID:11083813
